# Notch;Other_receptors
Organism: Homo sapiens
Source: Surfaceome, subclasses

Members (4):
- NOTCH1, NOTCH2, NOTCH3, NOTCH4